Organism: Caldicellulosiruptor bescii (strain ATCC BAA-1888 / DSM 6725 / KCTC 15123 / Z-1320) (Anaerocellum thermophilum)

Member: D-alanine--D-alanine ligase, gene ddl (Athe_2039), UniProt B9MLC6, EC 6.3.2.4
  2 D-alanine + ATP = D-alanyl-D-alanine + ADP + phosphate + H(+) [RHEA:11224]
  Cofactors: Mg(2+), Mn(2+)
  Location: Cytoplasm
  Evidence for the pathway: by sequence model
Member: Phospho-N-acetylmuramoyl-pentapeptide-transferase, gene mraY (Athe_0775), UniProt B9MQ98, EC 2.7.8.13
  UDP-N-acetyl-alpha-D-muramoyl-L-alanyl-gamma-D-glutamyl-meso-2,6-diaminopimeloyl-D-alanyl-D-alanine + di-trans,octa-cis-undecaprenyl phosphate = di-trans,octa-cis-undecaprenyl diphospho-N-acetyl-alpha-D-muramoyl-L-alanyl-D-glutamyl-meso-2,6-diaminopimeloyl-D-alanyl-D-alanine + UMP [RHEA:28386]
  Cofactors: Mg(2+)
  Location: Cell membrane; Multi-pass membrane protein
  Evidence for the pathway: by sequence model
Member: UDP-N-acetylenolpyruvoylglucosamine reductase, gene murB (Athe_0319), UniProt B9MN03, EC 1.3.1.98
  UDP-N-acetyl-alpha-D-muramate + NADP(+) = UDP-N-acetyl-3-O-(1-carboxyvinyl)-alpha-D-glucosamine + NADPH + H(+) [RHEA:12248]
  Cofactors: FAD
  Location: Cytoplasm
  Function: Cell wall formation.
  Evidence for the pathway: by sequence model
Member: UDP-N-acetylmuramate--L-alanine ligase, gene murC (Athe_2401), UniProt B9MND8, EC 6.3.2.8
  UDP-N-acetyl-alpha-D-muramate + L-alanine + ATP = UDP-N-acetyl-alpha-D-muramoyl-L-alanine + ADP + phosphate + H(+) [RHEA:23372]
  Location: Cytoplasm
  Evidence for the pathway: by sequence model
Member: UDP-N-acetylmuramoylalanine--D-glutamate ligase, gene murD (Athe_0776), UniProt B9MQ99, EC 6.3.2.9
  UDP-N-acetyl-alpha-D-muramoyl-L-alanine + D-glutamate + ATP = UDP-N-acetyl-alpha-D-muramoyl-L-alanyl-D-glutamate + ADP + phosphate + H(+) [RHEA:16429]
  Location: Cytoplasm
  Evidence for the pathway: by sequence model

Pathway: peptidoglycan biosynthesis (cell wall biogenesis) in Caldicellulosiruptor bescii (strain ATCC BAA-1888 / DSM 6725 / KCTC 15123 / Z-1320) (Anaerocellum thermophilum).
